gkup (ZFIN:ZDB-GENE-080204-36)
GO-CAM causal activity model. Organism: Danio rerio.

Annotated activities:
- gkup has glucuronokinase activity [PMID 24586965]